NME2P1 (Homo sapiens): relations recorded in HumanCyc
Pathway Commons derived these pairs by rule from the database's reactions. Any PMIDs belong to those reactions, and may not test the pair.

NME2P1 catalyses a step that follows the step catalysed by A4GALT [PMID 10747952, 10748143, 11896312]; ABO [PMID 2121736]; AK3; AK4; ALG13; ALG5; ATP5F1A [PMID 12110673]; ATP5F1B [PMID 12110673]; ATP5F1C [PMID 12110673]; ATP5F1D [PMID 12110673]; ATP5F1E [PMID 12110673]; ATP5MC1 [PMID 12110673]; ATP5MC2 [PMID 12110673]; ATP5MC3 [PMID 12110673]; ATP5ME [PMID 12110673]; ATP5MF [PMID 12110673]; ATP5MG [PMID 12110673]; ATP5PB [PMID 12110673]; ATP5PD [PMID 12110673]; ATP5PF [PMID 12110673]; ATP5PO [PMID 12110673]; ATP6V0A1 [PMID 9572882, 9916796, 10888887, 18157129, 18632794, 19113919]; ATP6V0B [PMID 9572882, 9916796, 10888887, 18157129, 18632794, 19113919]; ATP6V0C [PMID 9572882, 9916796, 10888887, 18157129, 18632794, 19113919]; ATP6V0D1 [PMID 9572882, 9916796, 10888887, 18157129, 18632794, 19113919].
NME2P1 catalyses a step that follows the step catalysed by ATP6V0E1 [PMID 9572882, 9916796, 10888887, 18157129, 18632794, 19113919]; ATP6V1A [PMID 9572882, 9916796, 10888887, 18157129, 18632794, 19113919]; ATP6V1B2 [PMID 9572882, 9916796, 10888887, 18157129, 18632794, 19113919]; ATP6V1C1 [PMID 9572882, 9916796, 10888887, 18157129, 18632794, 19113919]; ATP6V1D [PMID 9572882, 9916796, 10888887, 18157129, 18632794, 19113919]; ATP6V1E1 [PMID 9572882, 9916796, 10888887, 18157129, 18632794, 19113919]; ATP6V1F [PMID 9572882, 9916796, 10888887, 18157129, 18632794, 19113919]; ATP6V1G1 [PMID 9572882, 9916796, 10888887, 18157129, 18632794, 19113919]; ATP6V1H [PMID 9572882, 9916796, 10888887, 18157129, 18632794, 19113919]; ATPAF1 [PMID 12110673]; ATPAF2 [PMID 12110673]; B3GALNT1 [PMID 10993897, 12023287]; B3GALT1 [PMID 9582303]; B3GALT4 [PMID 1606358, 9312075, 21519903]; B3GALT5 [PMID 3349045, 10212226, 10837462]; B3GNT2 [PMID 9892646, 35508452]; B3GNT5 [PMID 11283017]; B4GALNT1 [PMID 1601877, 1606358, 7961890]; B4GALNT3; B4GALNT4; B4GALT1 [PMID 9857011, 11947697, 12763019]; B4GALT2 [PMID 9405390]; B4GALT3 [PMID 9405390]; B4GALT4 [PMID 9792633, 35508452]; B4GALT5.
NME2P1 catalyses a step that follows the step catalysed by B4GALT6 [PMID 10320813]; CDK11A; DNM1; DNM1L; DNM2; DNM3; DOLK; EXT1 [PMID 9620772, 9756849]; EXT2 [PMID 9620772, 9756849]; GALNT1 [PMID 7592619, 8690719]; GALNT10; GALNT11; GALNT12; GALNT13; GALNT14; GALNT15; GALNT16; GALNT17; GALNT18; GALNT2; GALNT3; GALNT4; GALNT5; GALNT6; GALNT7.
NME2P1 catalyses a step that follows the step catalysed by GALNT8; GALNT9; GALNTL6; GBGT1 [PMID 23255552]; GCNT2 [PMID 8449405, 11739194]; GCNT3 [PMID 9915862, 35508452]; GNE; HAS1; HAS2; HAS3; LALBA [PMID 11947697]; LSG1; MT-ATP6 [PMID 12110673]; MT-ATP8 [PMID 12110673]; MTG1; NTPCR [PMID 17291528]; NUDT10 [PMID 12121577]; NUDT11 [PMID 12121577]; NUDT5 [PMID 27257257]; OGT [PMID 2137449]; PIGA; PIGC; PIGH; PIGP; PIGQ.
NME2P1 catalyses a step that follows the step catalysed by PIGY; PKLR [PMID 3126495]; PKM [PMID 1854723]; UGCG [PMID 8643456]; UGT1A4 [PMID 1898728, 12433823, 14570768]; UGT1A8 [PMID 17875670]; UGT2B11 [PMID 1352209, 2249376, 8301571, 12433823, 14570768, 14680362]; UGT8 [PMID 9125199, 25519837]; VDAC1; VDAC2; VDAC3; VPS9D1 [PMID 12110673].
NME2P1 catalyses a step that precedes the step catalysed by ADPGK; ATP5F1A [PMID 12110673]; ATP5F1B [PMID 12110673]; ATP5F1C [PMID 12110673]; ATP5F1D [PMID 12110673]; ATP5F1E [PMID 12110673]; ATP5MC1 [PMID 12110673]; ATP5MC2 [PMID 12110673]; ATP5MC3 [PMID 12110673]; ATP5ME [PMID 12110673]; ATP5MF [PMID 12110673]; ATP5MG [PMID 12110673]; ATP5PB [PMID 12110673]; ATP5PD [PMID 12110673]; ATP5PF [PMID 12110673]; ATP5PO [PMID 12110673]; ATP6V0A1 [PMID 9572882, 9916796, 10888887, 18157129, 18632794, 19113919]; ATP6V0B [PMID 9572882, 9916796, 10888887, 18157129, 18632794, 19113919]; ATP6V0C [PMID 9572882, 9916796, 10888887, 18157129, 18632794, 19113919]; ATP6V0D1 [PMID 9572882, 9916796, 10888887, 18157129, 18632794, 19113919]; ATP6V0E1 [PMID 9572882, 9916796, 10888887, 18157129, 18632794, 19113919]; ATP6V1A [PMID 9572882, 9916796, 10888887, 18157129, 18632794, 19113919]; ATP6V1B2 [PMID 9572882, 9916796, 10888887, 18157129, 18632794, 19113919]; ATP6V1C1 [PMID 9572882, 9916796, 10888887, 18157129, 18632794, 19113919]; ATP6V1D [PMID 9572882, 9916796, 10888887, 18157129, 18632794, 19113919].
NME2P1 catalyses a step that precedes the step catalysed by ATP6V1E1 [PMID 9572882, 9916796, 10888887, 18157129, 18632794, 19113919]; ATP6V1F [PMID 9572882, 9916796, 10888887, 18157129, 18632794, 19113919]; ATP6V1G1 [PMID 9572882, 9916796, 10888887, 18157129, 18632794, 19113919]; ATP6V1H [PMID 9572882, 9916796, 10888887, 18157129, 18632794, 19113919]; ATPAF1 [PMID 12110673]; ATPAF2 [PMID 12110673]; CANT1; CDS1 [PMID 9115637]; CDS2 [PMID 9889000]; CGAS [PMID 30007416]; CMAS; CRPPA [PMID 26923585]; DCTPP1; DNM1; DNM1L; DNM2; DNM3; DOLK; ENPP1 [PMID 1315502, 2211644, 7830796, 11771660, 12126783, 12147786 and 1 more]; ENPP3 [PMID 9344668, 10524196, 11342463]; ENTPD1 [PMID 8529670, 8955160]; ENTPD2 [PMID 10510450]; ENTPD3; ENTPD8; GCH1 [PMID 2500984, 8068008].
NME2P1 catalyses a step that precedes the step catalysed by GUCY1A1; GUCY1A2; GUCY1B1; GUCY1B2; GUCY2C; GUCY2D; GUCY2F; ITPA; LSG1; MT-ATP6 [PMID 12110673]; MT-ATP8 [PMID 12110673]; MTG1; NPR1; NPR2; NTPCR [PMID 17291528]; PCNA [PMID 9889000]; PCYT1A [PMID 7918629]; PCYT1B; PCYT2 [PMID 9083101]; PKLR [PMID 3126495]; PKM [PMID 1854723]; PPCS [PMID 11923312]; PROKR2 [PMID 9889000]; TMEM230 [PMID 9889000]; UAP1 [PMID 8025165, 9603950].
NME2P1 catalyses a step that precedes the step catalysed by UGP2 [PMID 8631325]; VPS9D1 [PMID 12110673].
NME2P1 controls consumption of nucleoside 5'-diphosphate(3-) [PMID 11277919].
NME2P1 controls production of nucleoside 5'-triphoshate.